Pyruvate dehydrogenase E1 component subunit alpha, testis-specific form, mitochondrial (gene PDHA2, UniProt P29803, HMDBP00050, locus 4q22-q23); also called PDHE1-A type II

Organism: Homo sapiens
Type: enzyme
EC: 1.2.4.1
Location: Mitochondrion matrix
General function: Involved in oxidoreductase activity, acting on the aldehyde or oxo group of donors, disulfide as acceptor
Specific function: The pyruvate dehydrogenase complex catalyzes the overall conversion of pyruvate to acetyl-CoA and CO(2), and thereby links the glycolytic pathway to the tricarboxylic cycle.
Domains: E1_dh (PF00676)

Reactions
Pyruvic acid + [dihydrolipoyllysine-residue acetyltransferase] lipoyllysine = [dihydrolipoyllysine-residue acetyltransferase] S-acetyldihydrolipoyllysine + CO(2) (experimental data)
reaction R00014 (experimental data)
Pyruvic acid + Enzyme N6-(lipoyl)lysine = [Dihydrolipoyllysine-residue acetyltransferase] S-acetyldihydrolipoyllysine + Carbon dioxide (experimental data; R01699)
2-(a-Hydroxyethyl)thiamine diphosphate + Enzyme N6-(lipoyl)lysine = [Dihydrolipoyllysine-residue acetyltransferase] S-acetyldihydrolipoyllysine + Thiamine pyrophosphate (experimental data; R03270)

Pathways
Butanoate metabolism (map00650); Citrate cycle (TCA cycle) (map00020); Glycolysis / Gluconeogenesis (map00010); HIF-1 signaling pathway (map04066); Pyruvate metabolism (map00620)

Associated metabolites
Thiamine pyrophosphate; 2-Ketobutyric acid (PMID 3718468); alpha-Ketoisovaleric acid (PMID 6822537); Pyruvic acid; NAD; Acetyl-CoA; Coenzyme A; NADH; Carbon dioxide; 2-(a-Hydroxyethyl)thiamine diphosphate; S-Acetyldihydrolipoamide-E

Gene Ontology
Biological process: pyruvate metabolic process; glycolysis
Cellular component: mitochondrial matrix
Component: organelle; membrane-bounded organelle; intracellular membrane-bounded organelle
Function: catalytic activity; oxidoreductase activity; pyruvate dehydrogenase activity; pyruvate dehydrogenase (acetyl-transferring) activity; oxidoreductase activity, acting on the aldehyde or oxo group of donors; oxidoreductase activity, acting on the aldehyde or oxo group of donors, disulfide as acceptor
Molecular function: pyruvate dehydrogenase (acetyl-transferring) activity
Process: small molecule metabolic process; metabolic process; alcohol metabolic process; monosaccharide metabolic process; hexose metabolic process; glucose metabolic process; oxidation reduction; glucose catabolic process; glycolysis

References
PMID 14702039, PMID 15489334, PMID 18669648, PMID 19369195, PMID 17081983, PMID 18088087, PMID 18083107, PMID 2249846